Drug group: Oxyphenbutazone
KEGG drug group DG00746

Class
* Anti-inflammatory
* DG01504  Nonsteroidal anti-inflammatory drug (NSAID)
* DG01947  Anti-inflammatory drug, pyrazolone
* DG01949  Anti-inflammatory drug, phenylbutazone

Members
* D08324  Oxyphenbutazone (INN)
* D05319  Oxyphenbutazone hydrate

Comment
* ATC code: M01AA03 M02AA04 S01BC02
